Regulator: USP51 (ubiquitin specific peptidase 51)
Species: Homo sapiens
Database: CollecTRI2
Regulator class: candidate transcription cofactor
Content: signed links from curated resources and from text mining of abstracts (ExTRI2); counts in brackets are statements of an increase or a decrease

Activated targets (7):
- ACTA2 (actin alpha 2, smooth muscle): ExTRI2; PMID 36603607
- DGCR8 (DGCR8 microprocessor complex subunit): ExTRI2 (2 up, 0 down); PMID 34188037
- FAT4 (FAT atypical cadherin 4): ExTRI2 (2 up, 0 down); PMID 31217854
- HES1 (hes family bHLH transcription factor 1): ExTRI2; PMID 25846153
- HIF1A (hypoxia inducible factor 1 subunit alpha): ExTRI2; PMID 37816999
- TWIST1 (twist family bHLH transcription factor 1): ExTRI2; PMID 37422632
- ZEB1 (zinc finger E-box binding homeobox 1): ExTRI2 (4 up, 0 down); PMID 29119051, 35058607, 32468048, 36603607

Repressed targets (1):
- CDH1 (cadherin 1): ExTRI2; PMID 29119051

Targets with no sign in the literature, given a positive sign by the database's default rules (1):
- CD274 (CD274 molecule): ExTRI2; PMID 37386737
